Lacto-N-biose
KEGG compound C06372
Also called: beta-D-Gal-(1->3)-D-GlcNAc; beta-D-Galactopyranosyl-(1->3)-N-acetyl-D-glucosamine

Properties:
  Formula: C14H25NO11
  Exact mass: 383.1428
  Mol weight: 383.35

Reactions:
  Lacto-N-tetraose + H2O <=> Lacto-N-biose + Lactose (R05166, EC 3.2.1.140)
  Lacto-N-biose + Orthophosphate <=> alpha-D-Galactose 1-phosphate + N-Acetyl-D-glucosamine (R05326, EC 2.4.1.211)

Classification:
  Compounds with biological roles > Carbohydrates > Oligosaccharides > Disaccharides

Comment:
  Same as: G00284

Cross-references:
  PubChem: 8608
  ChEBI: 27707
  J-GLOBAL: J780.367B
